MNXR123285: reaction in the MetaNetX namespace

Reaction: a reduced two electron carrier + Aliphatic hydroxy acid = a 2-hydroxycarbonyl compound + Acceptor + H2O
Not balanced or not checked.
Compounds:
- a reduced two electron carrier (MNXM36; metacycM:Donor-H2), H4*, charge 0, SMILES [H][*]([H])([H])[H]
- Aliphatic hydroxy acid (MNXM728354; chebi:2573), C2H3O3*, charge 0, SMILES [*]C(O)C(=O)O
- a 2-hydroxycarbonyl compound (MNXM733551; metacycM:A-2-HYDROXYCARBONYL-COMPOUND), C2H3O2*, charge 0, SMILES [*]C(O)C=O
- Acceptor (MNXM8975; keggC:C00028)
- H2O (WATER; mnx:WATER), H2O, charge 0, SMILES [H]O[H]
EC numbers: 1.1.5

The same reaction in each source database:
- MetaCyc RXN0-6371: an aldose + an oxidized electron carrier + H2O => an aldonate + a reduced two electron carrier + H+
